Mechanism of miR-503 regulating the biological behavior of PDGF-BB-induced oral mucosal fibroblasts
MicroRNA-503 Suppresses Oral Mucosal Fibroblast Differentiation by Regulating RAS/RAF/MEK/ERK Signaling Pathway. Dada Wen, et al. Biomolecules. 2024 Oct;14(10). PMC11505938, F6

Schematic diagram of the mechanism of miR-503 regulating the biological behavior of PDGF-BB-induced oral mucosal fibroblasts. By directly binding and negatively regulating target gene RAF, miR-503 affects the activation of the RAS/RAF/MEK/ERK signaling pathway, therefore inhibiting the biological behaviors of proliferation, migration, differentiation, and collagen synthesis of oral mucosal FBs induced by PDGF-BB

Candidate Homo sapiens genes, from OCR of the figure and alias matching: PDGFB, MIR503, GRB2, KRAS, HRAS, NRAS, ZHX2, ARAF, BRAF, RAF1, OPN1MW, GOLGB1, OPN1MW3, MTG1, MAP2K7, MAP2K1, MAP2K2, EPHB2, MAPK1, MAPK3
